MNXR169785: jasmonoyl-L-amino acid hydrolase

Reaction: an L-alpha-amino acid + a jasmonate = a jasmonyl-L-amino acid + H2O
Not balanced or not checked.
Compounds:
- an L-alpha-amino acid (MNXM381; chebi:59869), C2H4NO2*, charge 0, SMILES [*][C@H]([NH3+])C(=O)[O-]
- a jasmonate (MNXM733251; chebi:136184), C12H17O3, charge -1, SMILES CC/C=C\CC1C(=O)CCC1CC(=O)[O-]
- a jasmonyl-L-amino acid (MNXM491475; chebi:136183), C14H19NO4*, charge -1, SMILES [*][C@H](NC(=O)CC1CCC(=O)C1C/C=C\CC)C(=O)[O-]
- H2O (WATER; mnx:WATER), H2O, charge 0, SMILES [H]O[H]
EC numbers: 3.5.1.127 (jasmonoyl-L-amino acid hydrolase)

The same reaction in each source database:
- MetaCyc RXN-18493: a jasmonoyl-L-amino acid + H2O => a jasmonate + an L-amino acid
- Rhea 52028: a jasmonyl-L-amino acid + H2O = a jasmonate + an L-alpha-amino acid
